Protein complexes predicted from mass spectrometry experiments, hu.MAP 3.0, confidence level 1 of 6 (1 is the highest)
Organism: Homo sapiens

Complex 01480.1: PCDH17, CLIC3, DCBLD1, PCDH18, PCDH12
Complex 01481.1: STYX, GARIN1B
Complex 01482.1: PCDHB6, PCDHB4
Complex 01483.1: RP1L1, STAC3
Complex 01484.1: LEP, C22orf23
Complex 01485.1: HAP1, CFAP184, ETAA1, SMG5
Complex 01486.1: RGS12, RGS14, GNAI3, GNG11, SMPDL3B
Complex 01487.1: KRABD3, CRIM1
Complex 01488.1: SGPL1, ANKRD12, LRRTM3, TRARG1
Complex 01489.1: ACADSB, SNTG1, AGTPBP1
Complex 01490.1: ENPP7, PLAC1
Complex 01491.1: PTGFR, DNAJC5
Complex 01492.1: ZSCAN20, ZNF165, ZSCAN29
Complex 01493.1: ARPIN, RANBP3
Complex 01494.1: PTGIR, ANO5, MARCHF4
Complex 01495.1: REEP3, MICALL1, FNDC4
Complex 01496.1: NACAD, WDR53
Complex 01497.1: MANBAL, LYRM2
Complex 01498.1: TRIP10, ARHGAP44, FNBP1L
Complex 01499.1: ACOT4, MTERF3
Complex 01500.1: TFAM, CDC42BPA, ZNF57, KCTD17, FAM89A, NLRP1, THAP9, POLK, ZMYND8
Complex 01501.1: ATP6V1G1, RAPGEF3, ATP6V1B1, ATP6V1B2, ATP6V1E1, TCIRG1, ATP6V1F, ATP6V0D2, ATP6V1C2, NCOA7, ATP6V1E2, ROGDI, TBC1D24, DMXL1, WDR7
Complex 01502.1: APOE, MMRN1
Complex 01503.1: FBLL1, UNC50, LIN28A
Complex 01504.1: SCARA3, SDCCAG8, PHF21B
Complex 01505.1: MMP2, TIMP2, WNT10A
Complex 01506.1: PRDM15, RPL11
Complex 01507.1: PF4, ETFRF1
Complex 01508.1: SMR3B, UBTD2
Complex 01509.1: THEMIS2, EIF4E3
Complex 01510.1: DENR, DOCK11
Complex 01511.1: XPC, HLTF, MACROD1
Complex 01512.1: DDX51, DDX52
Complex 01513.1: ELAVL4, PNRC2
Complex 01514.1: UMAD1, PDCD6IP, MVB12A, TSG101, VPS37B
Complex 01515.1: FKBP15, CCBE1
Complex 01516.1: ZNF275, P0C5Z0, CCDC71L, ZNF335
Complex 01517.1: POLL, NOSIP
Complex 01518.1: ZNF182, WNT3, ZNF614, ZNF300, GALNT8, SLC9A8
Complex 01519.1: ZNF224, LRP1B
